MetaCyc pathway class: Menaquinol Biosynthesis

ModelSEED biochemistry holds 46 reactions in this class.

Broader classes: Quinol and Quinone Biosynthesis; Cofactor, Prosthetic Group, Electron Carrier, and Vitamin Biosynthesis

Narrower classes: 1,4-Dihydroxy-2-Naphthoate Biosynthesis; 1,4-dihydroxy-6-naphthoate biosynthesis; Demethylmenaquinol-8 Biosynthesis

Pathways whose reactions all fall in this class (37):
- 1,4-dihydroxy-6-naphthoate biosynthesis I (7 reactions)
- 1,4-dihydroxy-6-naphthoate biosynthesis II (7 reactions)
- 2-carboxy-1,4-naphthoquinol biosynthesis (8 reactions)
- all trans undecaprenyl diphosphate biosynthesis (1 reactions)
- all-trans-decaprenyl diphosphate biosynthesis (2 reactions)
- demethylmenaquinol-6 biosynthesis I (1 reactions)
- demethylmenaquinol-8 biosynthesis I (1 reactions)
- demethylmenaquinol-8 biosynthesis II (1 reactions)
- demethylmenaquinol-9 biosynthesis (1 reactions)
- dodecaprenyl diphosphate biosynthesis (1 reactions)
- heptaprenyl diphosphate biosynthesis (1 reactions)
- hexaprenyl diphosphate biosynthesis (1 reactions)
- menaquinol-10 biosynthesis (2 reactions)
- menaquinol-11 biosynthesis (2 reactions)
- menaquinol-12 biosynthesis (2 reactions)
- menaquinol-13 biosynthesis (2 reactions)
- menaquinol-4 biosynthesis I (1 reactions)
- menaquinol-4 biosynthesis II (3 reactions)
- menaquinol-6 biosynthesis (1 reactions)
- menaquinol-7 biosynthesis (3 reactions)
- menaquinol-8 biosynthesis (1 reactions)
- menaquinol-9 biosynthesis (1 reactions)
- nonaprenyl diphosphate biosynthesis I (1 reactions)
- superpathway of demethylmenaquinol-6 biosynthesis I (10 reactions)
- superpathway of demethylmenaquinol-8 biosynthesis I (9 reactions)
- superpathway of demethylmenaquinol-9 biosynthesis (10 reactions)
- superpathway of menaquinol-10 biosynthesis (12 reactions)
- superpathway of menaquinol-11 biosynthesis (11 reactions)
- superpathway of menaquinol-12 biosynthesis (11 reactions)
- superpathway of menaquinol-13 biosynthesis (11 reactions)
- superpathway of menaquinol-6 biosynthesis I (11 reactions)
- superpathway of menaquinol-7 biosynthesis (12 reactions)
- superpathway of menaquinol-8 biosynthesis I (10 reactions)
- superpathway of menaquinol-8 biosynthesis II (9 reactions)
- superpathway of menaquinol-8 biosynthesis III (9 reactions)
- superpathway of menaquinol-9 biosynthesis (11 reactions)
- tridecaprenyl diphosphate biosynthesis (1 reactions)